MNXR205992: reaction in the MetaNetX namespace

Reaction: 1-hexadecanoylglycerol + R total = diglyceride + H2O
Not balanced or not checked.

The same reaction in each source database:
- VMH LPS5e: Water + diglyceride => h + R total + 1-Palmitoylglycerol
